Peptidoglycan biosynthesis in Lactococcus lactis subsp. cremoris (strain MG1363)

Class: Cell wall biogenesis

Member: D-alanine--D-alanine ligase, gene ddl (llmg_0360), UniProt A2RI72, EC 6.3.2.4
  2 D-alanine + ATP = D-alanyl-D-alanine + ADP + phosphate + H(+) [RHEA:11224]
  Cofactors: Mg(2+), Mn(2+)
  Location: Cytoplasm
  Evidence for the pathway: by sequence model
Member: Phospho-N-acetylmuramoyl-pentapeptide-transferase, gene mraY (llmg_1678), UniProt A2RLT1, EC 2.7.8.13
  UDP-N-acetyl-alpha-D-muramoyl-L-alanyl-gamma-D-glutamyl-L-lysyl-D-alanyl-D-alanine + di-trans,octa-cis-undecaprenyl phosphate = Mur2Ac(oyl-L-Ala-gamma-D-Glu-L-Lys-D-Ala-D-Ala)-di-trans,octa-cis-undecaprenyl diphosphate + UMP [RHEA:21920]
  Cofactors: Mg(2+)
  Location: Cell membrane; Multi-pass membrane protein
  Evidence for the pathway: by sequence model
Member: UDP-N-acetylenolpyruvoylglucosamine reductase, gene murB (llmg_1329), UniProt A2RKV4, EC 1.3.1.98
  UDP-N-acetyl-alpha-D-muramate + NADP(+) = UDP-N-acetyl-3-O-(1-carboxyvinyl)-alpha-D-glucosamine + NADPH + H(+) [RHEA:12248]
  Cofactors: FAD
  Location: Cytoplasm
  Evidence for the pathway: by sequence model
Member: UDP-N-acetylmuramate--L-alanine ligase, gene murC (llmg_2316), UniProt A2RNJ0, EC 6.3.2.8
  UDP-N-acetyl-alpha-D-muramate + L-alanine + ATP = UDP-N-acetyl-alpha-D-muramoyl-L-alanine + ADP + phosphate + H(+) [RHEA:23372]
  Location: Cytoplasm
  Function: Cell wall formation.
  Evidence for the pathway: by sequence model
Member: UDP-N-acetylmuramoylalanine--D-glutamate ligase, gene murD (llmg_0912), UniProt A2RJQ3, EC 6.3.2.9
  UDP-N-acetyl-alpha-D-muramoyl-L-alanine + D-glutamate + ATP = UDP-N-acetyl-alpha-D-muramoyl-L-alanyl-D-glutamate + ADP + phosphate + H(+) [RHEA:16429]
  Location: Cytoplasm
  Evidence for the pathway: by sequence model
Member: UDP-N-acetylmuramyl-tripeptide synthetase, gene murE (llmg_1989), UniProt A2RMM5, EC 6.3.2.-
  Location: Cytoplasm
  Function: Catalyzes the addition of an amino acid to the nucleotide precursor UDP-N-acetylmuramoyl-L-alanyl-D-glutamate (UMAG) in the biosynthesis of bacterial cell-wall peptidoglycan.
  Evidence for the pathway: by sequence model
Member: UDP-N-acetylglucosamine--N-acetylmuramyl-(pentapeptide) pyrophosphoryl-undecaprenol N-acetylglucosamine transferase, gene murG (llmg_0913), UniProt A2RJQ4, EC 2.4.1.227
  Mur2Ac(oyl-L-Ala-gamma-D-Glu-L-Lys-D-Ala-D-Ala)-di-trans,octa-cis-undecaprenyl diphosphate + UDP-N-acetyl-alpha-D-glucosamine = beta-D-GlcNAc-(1->4)-Mur2Ac(oyl-L-Ala-gamma-D-Glu-L-Lys-D-Ala-D-Ala)-di-trans,octa-cis-undecaprenyl diphosphate + UDP + H(+) [RHEA:23192]
  Location: Cell membrane; Peripheral membrane protein; Cytoplasmic side
  Evidence for the pathway: by sequence model
Member: Glutamate racemase, gene murI (llmg_1187), UniProt A2RKH0, EC 5.1.1.3
  L-glutamate = D-glutamate [RHEA:12813]
  Function: Provides the (R)-glutamate required for cell wall biosynthesis.
  Evidence for the pathway: by sequence model
